Diamine acetyltransferase 1 (gene SAT1, UniProt Q3T0Q0, BMDBP00372)

Organism: Bos taurus
Type: enzyme
EC: 2.3.1.57
General function: Transcription
Specific function: Enzyme which catalyzes the acetylation of polyamines. Substrate specificity: norspermidine = spermidine >> spermine > N(1)-acetylspermine > putrescine. This highly regulated enzyme allows a fine attenuation of the intracellular concentration of polyamines. Also involved in the regulation of polyamine transport out of cells. Acts on 1,3-diaminopropane, 1,5-diaminopentane, putrescine, spermidine (forming N(1)- and N(8)-acetylspermidine), spermine, N(1)-acetylspermidine and N(8)-acetylspermidine (By similarity).

Associated metabolites:
Acetyl-CoA

Pathways:
Amine and polyamine degradation; N-acetylputrescine from putrescine: step 1/1; Putrescine degradation